alpha-N-Acetylneuraminyl-2,6-beta-D-galactosyl-1,4-N-acetyl-beta-D-glucosamine
KEGG compound C04886

Properties
- Formula: C25H42N2O19
- Exact mass: 674.2382
- Mol weight: 674.60

Reactions
- CMP-N-acetylneuraminate + N-Acetyllactosamine <=> CMP + alpha-N-Acetylneuraminyl-2,6-beta-D-galactosyl-1,4-N-acetyl-beta-D-glucosamine (R04532, EC 2.4.3.1)

Pathways
- Virion - Influenza virus (map03261)

Comment
- Same as: G00255

Cross-references
- PubChem: 7438
- ChEBI: 17725
- PDB-CCD: 4U1[PDBj]
- J-GLOBAL: J842.303B
